A human disease entry

Genes
(STL1) COL2A1 (collagen type II alpha 1 chain)
(STL2) COL11A1 (collagen type XI alpha 1 chain)
(SVD) KCNJ13 (potassium inwardly rectifying channel subfamily J member 13)
(WGVRP) VCAN (versican)
(KNO1) COL18A1 (collagen type XVIII alpha 1 chain)
(ESCS) NR2E3 (nuclear receptor subfamily 2 group E member 3)
(VRCP) BEST1 (bestrophin 1)

Pathways
Cytoskeleton in muscle cells (hsa04820)
PI3K-Akt signaling pathway (hsa04151)
ECM-receptor interaction (hsa04512)
Cell adhesion molecules (hsa04514)
Focal adhesion (hsa04510)

Networks
Cytoskeleton in muscle cells (nt06539)

This disease is Vitreoretinal degeneration.
KEGG disease H00805
Category: Nervous system disease

The inherited vitreoretinal degenerations are disorders of the eye characterized by early onset cataract, anomalies of the vitreous manifesting as optically empty vitreous, course fibrils, and membranes, and retinal detachment. These diseases include Stickler syndrome types I (STL1) and II (STL2), caused by mutations in COL2A1 and COL11A1 respectively. Snowflake vitreoretinal degeneration (SVD) is associated with a mutation in a KCNJ13, and Wagner syndrome (WGVRP) with mutations in CSPG2. Knobloch syndrome (KNO) may also be caused by mutations in a collagen gene, COL18A1. In addition to Stickler syndrome and other chondrodysplasias, enhanced S-cone syndrome (ESCS) and autosomal dominant vitreoretinochoroidopathy (VRCP) are associated with vitreoretinal degeneration.

Subgroups
Stickler syndrome (STL)
Snowflake vitreoretinal degeneration (SVD)
Wagner syndrome (WGVRP)
Knobloch syndrome (KNO)
Enhanced S-cone syndrome (ESCS)
Autosomal dominant vitreoretinochoroidopathy (VRCP)

Classification
Human diseases in ICD-11 classification > 09 Diseases of the visual system > Disorders of the eyeball posterior segment > Disorders of the vitreous body > 9B80  Inherited vitreoretinal disorders
Pathway-based classification of diseases > Cellular process > nt06539  Cytoskeleton in muscle cells

Comment
STL1 and STL2 are also included in Type II and XI collagenopathies, respectively. [DS:H00520] [DS:H00519]

Cross-references
ICD-11: 9B80
MeSH: D012162

References
Edwards AO. Clinical features of the congenital vitreoretinopathies. Eye (Lond) 22:1233-42 (2008) doi:10.1038/eye.2008.38
Ahmad NN et al. Stop codon in the procollagen II gene (COL2A1) in a family with the Stickler syndrome (arthro-ophthalmopathy). Proc Natl Acad Sci U S A 88:6624-7 (1991) PMID:1677770 [COL2A1]
Richards AJ et al. A family with Stickler syndrome type 2 has a mutation in the COL11A1 gene resulting in the substitution of glycine 97 by valine in alpha 1 (XI) collagen. Hum Mol Genet 5:1339-43 (1996) PMID:8872475 [COL11A1]
Hejtmancik JF et al. Mutations in KCNJ13 cause autosomal-dominant snowflake vitreoretinal degeneration. Am J Hum Genet 82:174-80 (2008) PMID:18179896 [KCNJ13]
Miyamoto T et al. Identification of a novel splice site mutation of the CSPG2 gene in a Japanese family with Wagner syndrome. Invest Ophthalmol Vis Sci 46:2726-35 (2005) PMID:16043844 [VCAN]
Sertie AL et al. Collagen XVIII, containing an endogenous inhibitor of angiogenesis and tumor growth, plays a critical role in the maintenance of retinal structure and in neural tube closure (Knobloch syndrome). Hum Mol Genet 9:2051-8 (2000) PMID:10942434 [COL18A1]
Haider NB et al. Mutation of a nuclear receptor gene, NR2E3, causes enhanced S cone syndrome, a disorder of retinal cell fate. Nat Genet 24:127-31 (2000) PMID:10655056 [NR2E3]
Yardley J et al. Mutations of VMD2 splicing regulators cause nanophthalmos and autosomal dominant vitreoretinochoroidopathy (ADVIRC). Invest Ophthalmol Vis Sci 45:3683-9 (2004) PMID:15452077 [BEST1]
